SHMT2 (Homo sapiens): relations recorded in Comparative Toxicogenomics Database
This database curates links between chemicals and genes. Its gene-to-gene pairs are inferred by rule, often only because both genes are linked to the same chemical, so the cited papers may not show a direct effect.

SHMT2 has its expression controlled by FGF2 [PMID 37664457]; NOG [PMID 27188386]; TP53 [PMID 15016801].
SHMT2 has its state changed by AQP7 [PMID 11972053, 32406909]; AQP9 [PMID 11972053, 19341753, 32406909]; AS3MT [PMID 28537708, 32406909]; CTSL [PMID 23968587, 32406909]; GSTO1 [PMID 16930657, 32406909]; PNP [PMID 12928150, 19248796, 32406909]; SLCO1B1 [PMID 16479312, 32406909].
SHMT2 is affected by 17beta-estradiol [PMID 15757668, 19167446]; 17beta-hydroxy-17-methylestra-4,9,11-trien-3-one [PMID 17220478]; 2,2',4,4'-Tetrabromodiphenyl ether [PMID 19095052]; 2,3,7,8-tetrachlorodibenzodioxine [PMID 20106945, 21632981]; 4,4'-sulfonyldiphenol [PMID 34186270]; 5-fluorouracil; Bisphenol B [PMID 34186270]; Delta(9)-tetrahydrocannabinol [PMID 18454173]; Enterolactone [PMID 19167446]; FR900359 [PMID 37730182]; L-ascorbic acid [PMID 19197388]; N-methyl-4-phenylpyridinium [PMID 24810058, 28801915]; O-methyleugenol [PMID 32234424]; Resveratrol [PMID 19167446, 23557933]; acrolein [PMID 32699268]; aflatoxin B1 [PMID 19770486, 20106945, 21632981, 27153756]; all-trans-retinoic acid [PMID 33167477]; alpha-pinene [PMID 32699268]; arsenite(3-) [PMID 32406909]; benzo[a]pyrene [PMID 20106945, 21632981, 27901495, 32234424]; bisphenol A [PMID 25181051, 29275510, 30248606, 30903817, 32145629, 33376534 and 2 more]; bisphenol F [PMID 34186270]; butan-1-ol [PMID 29432896]; carbamazepine [PMID 25979313]; carmustine [PMID 15980968].
SHMT2 is affected by chloropicrin [PMID 26352163]; cisplatin [PMID 27594783]; cobalt dichloride [PMID 19376846]; copper(II) sulfate [PMID 19549813]; coumestrol [PMID 19167446]; cyclosporin A [PMID 20106945, 21632981, 25562108, 27989131]; dexamethasone [PMID 22733784, 25047013]; dopamine [PMID 24675778]; dorsomorphin [PMID 27188386]; ivermectin [PMID 32959892]; methylmercury chloride [PMID 26272509, 27188386, 28001369]; nickel dichloride [PMID 17312168]; ozone [PMID 32699268]; paracetamol [PMID 22230336, 25704631]; perfluorononanoic acid [PMID 32588087]; ribonucleotide; sunitinib [PMID 31533062]; tanespimycin [PMID 31370342]; thapsigargin [PMID 22378314]; tunicamycin [PMID 22378314, 29453283]; valproic acid [PMID 23179753]; volatile organic compound [PMID 32699268].
SHMT2 is in a complex with G3BP1; NDRG1.